Organism: Homo sapiens
Category: Metabolite Pathway / Drug Action

Description:
Dicoumarol (also known as bishydroxycoumarin) is an anticoagulant that inhibit the liver enzyme vitamin K reductase, which cause Vitamin K1 2,3-epoxide could not be catalyzed by vitamin K reductase to form vitamin KH2, the reduced form of vitamin K. Vitamin K-dependent coagulation factors (II, VII, IX, and X) requires its cofactor, vitamin K to facilitate the activation and gamma-carboxylation. Inhibition of vitamin K reductase results in reduced concentration of vitamin KH2, which will ultimately lead to decreased coagulability of the blood and reduced cleavage of fibrinogen into fibrin.

Steps:
1. Coagulation factor V (F5) => Coagulation factor V (F5) (the change is not specified); catalyst: Prothrombin (F2); EC 3.4.21.5; in Extracellular Space
2. Coagulation factor VIII (F8) => Coagulation factor VIII (F8) (the change is not specified); catalyst: Prothrombin (F2); EC 3.4.21.5; in Extracellular Space
3. Coagulation factor X (F10) => Coagulation factor X (F10) (the change is not specified); catalyst: Tenase complex (F8, F9), Tissue factor:Coagulation factor VIIa (F7, F3); EC 3.4.21.22; in Extracellular Space
4. Prothrombin (F2) => Prothrombin (F2) (the change is not specified); in Extracellular Space
5. Coagulation factor XI (F11) => Coagulation factor XI (F11) (the change is not specified); catalyst: Coagulation factor XII (F12); EC 3.4.21.38
6. Coagulation factor IX (F9) => Coagulation factor IX (F9) (the change is not specified); catalyst: Coagulation factor XI (F11); EC 3.4.21.27; in Extracellular Space
7. Plasminogen (PLG) => Plasminogen (PLG) (the change is not specified); catalyst: Tissue-type plasminogen activator (PLAT); EC 3.4.21.68; in Extracellular Space
8. Fibrinogen (FGA, FGB, FGG) => Fibrin (loose) (FGA, FGB, FGG); catalyst: Prothrombin (F2); EC 3.4.21.5; in Extracellular Space
9. Fibrin (loose) (FGA, FGB, FGG) => Fibrin (mesh) (FGA, FGB, FGG); catalyst: Coagulation factor XIIIa (F13B, F13A1); EC 2.3.2.13; in Extracellular Space
10. Fibrin (mesh) (FGA, FGB, FGG) => Fibrin degradation products (FGA, FGB, FGG); catalyst: Plasminogen (PLG); EC 3.4.21.7; in Extracellular Space
11. Precursors of Prothrombin and coagulation factors VII, IX, ad X (F2) => Prothrombin and coagulation factors VII, IX and X (F2); catalyst: Vitamin K-dependent gamma-carboxylase (GGCX); EC 4.1.1.90; in Extracellular Space
12. Transport: Prothrombin and coagulation factors VII, IX and X (F2) => Prothrombin and coagulation factors VII, IX and X (F2)
13. Vitamin K1 2,3-epoxide => Reduced Vitamin K (phylloquinone); catalyst: Vitamin K epoxide reductase complex subunit 1 (VKORC1); EC 1.1.4.1
14. Reduced Vitamin K (phylloquinone) => Vitamin K1 2,3-epoxide; catalyst: Vitamin K-dependent gamma-carboxylase (GGCX); EC 4.1.1.90

Regulation:
Activation (+): Collagen alpha-1(I) chain (COL1A1) [Extracellular Space]; Coagulation factor XII (F12) [Extracellular Space]; XII activated to XIIa by Collagen
Activation (+): Coagulation factor XII (F12) [Extracellular Space]; XII activated to XIIa by Plasma kallikrein; Plasma kallikrein (KLKB1) [Extracellular Space]
Activation (+): Coagulation factor XII (F12) [Extracellular Space]; Plasma prekallikrein activated to Plasma kallikrein by XIIa; Plasma kallikrein (KLKB1) [Extracellular Space]; Plasma kallikrein (KLKB1)
Inhibition (-): Dicoumarol inhibition of Vitamin K epoxide reductase complex subunit 1; Vitamin K epoxide reductase complex subunit 1 (VKORC1) [Endoplasmic Reticulum Membrane]; Dicumarol [Endoplasmic Reticulum Membrane]
Activation (+): Coagulation factor XIII B chain (F13B); Coagulation factor XIIIa (F13B, F13A1); Coagulation factor XIII A chain (F13A1); Coagulation factor XIII A and B activate to Coagulation factor XIIIa
Activation (+): Tissue factor:Coagulation factor VIIa (F7, F3); Coagulation factor VII (F7); Tissue factor (F3); Activate Coagulatin factor VII to VIIa by binding to Tissue Factor

Linked pathways:
Dicoumarol inhibition of Vitamin K epoxide reductase complex subunit 1; XII activated to XIIa by Collagen; XII activated to XIIa by Plasma kallikrein; Plasma prekallikrein activated to Plasma kallikrein by XIIa; Activate Coagulatin factor VII to VIIa by binding to Tissue Factor; Coagulation factor XIII A and B activate to Coagulation factor XIIIa

Proteins:
Coagulation factor V (F5, P12259); Fibrinogen gamma chain (FGG, P02679); Coagulation factor VIII (F8, P00451); Coagulation factor IX (F9, P00740); Tissue factor (F3, P13726); Collagen alpha-1(I) chain (COL1A1, P02452); Plasminogen (PLG, P00747); Coagulation factor X (F10, P00742); Vitamin K epoxide reductase complex subunit 1 (VKORC1, Q9BQB6); Coagulation factor VII (F7, P08709); Coagulation factor XII (F12, P00748); Coagulation factor XIII A chain (F13A1, P00488); Precursors of Prothrombin and coagulation factors VII, IX, ad X (F2, P00734); Prothrombin and coagulation factors VII, IX and X (F2, P00734); Coagulation factor XI (F11, P03951); Prothrombin (F2, P00734); Plasma kallikrein (KLKB1, P03952); Tissue-type plasminogen activator (PLAT, P00750); Coagulation factor XIII B chain (F13B, P05160); Fibrinogen alpha chain (FGA, P02671); Fibrinogen beta chain (FGB, P02675); Vitamin K-dependent gamma-carboxylase (GGCX, P38435)

Metabolites:
Dicumarol; Reduced Vitamin K (phylloquinone); Vitamin K1 2,3-epoxide

References:
PMID 14500388, PMID 15511084, PMID 15639223, PMID 12880296, PMID 14765194, PMID 20946155, PMID 14765195, PMID 2888762, PMID 15372022, PMID 3754331, PMID 9443882, PMID 2843432, PMID 2339700, PMID 3521732, PMID 11031105

Pathway: Dicoumarol Action Pathway (SMP0000656, PW000632)